Pathway: L-homocysteine biosynthesis
Organism: Rhizobium meliloti (strain 1021) (Ensifer meliloti) (Sinorhizobium meliloti)

Class: Amino-acid biosynthesis

Sub-pathway: L-homocysteine from S-adenosyl-L-homocysteine
Step 1 of 1: Adenosylhomocysteinase, gene ahcY (R00039), UniProt Q92TC1, EC 3.13.2.1
  S-adenosyl-L-homocysteine + H2O = L-homocysteine + adenosine [RHEA:21708]
  Cofactors: NAD(+)
  Location: Cytoplasm
  Evidence for the pathway: by sequence model
